Fatty Acid Metabolism in Saccharomyces cerevisiae
Subsystem of Szappanos2011_GeneticInteractionNetwork_YeastMetabolism (BioModels MODEL1107190000), a genome-scale metabolic model of Saccharomyces cerevisiae. It holds 3 reactions and 3 genes.

- O Acetylcarnitine + CoA <-> Acetyl CoA + L Carnitine in the mitochondria. carnitine O aceyltransferase mitochondrial (EC 2.3.1.7), encoded by CAT2.
- Acetyl CoA + L Carnitine <-> O Acetylcarnitine + CoA in the peroxisome. carnitine O acetyltransferase reverse direction peroxisomal (EC 2.3.1.7), encoded by CAT2.
- Acetyl CoA + L Carnitine <-> O Acetylcarnitine + CoA in the cytosol. carnitine O acetyltransferase (EC 2.3.1.7), encoded by YAT1 or YAT2.